UMP biosynthesis via salvage pathway in Streptococcus agalactiae serotype V (strain ATCC BAA-611 / 2603 V/R)

Class: Pyrimidine metabolism

Sub-pathway: UMP from uracil
Step 1 of 1: Uracil phosphoribosyltransferase, gene upp (SAG1586), UniProt P67399, EC 2.4.2.9
  UMP + diphosphate = 5-phospho-alpha-D-ribose 1-diphosphate + uracil [RHEA:13017]
  Cofactors: Mg(2+)
  Regulation: Allosterically activated by GTP.
  Function: Catalyzes the conversion of uracil and 5-phospho-alpha-D-ribose 1-diphosphate (PRPP) to UMP and diphosphate.
  Evidence for the pathway: by sequence model

Sub-pathway: UMP from uridine
Step 1 of 1: Uridine kinase, gene udk (SAG0826), UniProt Q8E0A8, EC 2.7.1.48
  uridine + ATP = UMP + ADP + H(+) [RHEA:16825]
  cytidine + ATP = CMP + ADP + H(+) [RHEA:24674]
  Location: Cytoplasm
  Evidence for the pathway: by sequence model
